Transferred to 3.4.17.4
EC 3.4.2.3
Class: Hydrolases > Acting on peptide bonds (peptidases) > Peptidyl-amino-acid hydrolases (deleted sub-subclass)

[Comment]
* Transferred entry: yeast carboxypeptidase. Now EC 3.4.17.4, Gly-Xaa carboxypeptidase

[History]
* EC 3.4.2.3 created 1961, deleted 1972
